# rssA, putative patatin-like family phospholipase (Escherichia coli K-12)

Lipid-related gene in the LIPID MAPS Proteome Database (LMP007558). Gene ID 945725. UniProt P0AFR0.

Synonyms: ECK1229; JW1222; ychK
Summary: An rssA mutant does not exhibit a defect in SprE or RpoS regulation . [More information is available at EcoCyc: EG12120].
Similarity: Belongs to the NTE family. {ECO:0000305}.
Similarity: Contains 1 patatin domain. {ECO:0000305}.
GO function: lysophospholipase activity (IEA)
GO process: phosphatidylcholine metabolic process (IEA)
Domains: Acyl transferase/acyl hydrolase/lysophospholipase; Lysophospholipase patatin, conserved site; Patatin/Phospholipase A2-related